Enzyme class EC 5.1.99.-: Isomerases > Racemases and epimerases > Acting on other compounds

Members:

- EC 5.1.99.1: methylmalonyl-CoA epimerase. (R)-methylmalonyl-CoA = (S)-methylmalonyl-CoA
- EC 5.1.99.2: 16-hydroxysteroid epimerase. a 16alpha-hydroxysteroid = a 16beta-hydroxysteroid
- EC 5.1.99.3: allantoin racemase. (S)-allantoin = (R)-allantoin
- EC 5.1.99.4: alpha-methylacyl-CoA racemase. a (2S)-2-methylacyl-CoA = a (2R)-2-methylacyl-CoA
- EC 5.1.99.5: hydantoin racemase. a D-5-monosubstituted hydantoin = a L-5-monosubstituted hydantoin
- EC 5.1.99.6: NAD(P)H-hydrate epimerase. (1) (6R)-NADHX = (6S)-NADHX. (2) (6R)-NADPHX = (6S)-NADPHX
- EC 5.1.99.7: dihydroneopterin triphosphate 2'-epimerase. 7,8-dihydroneopterin 3'-triphosphate = 7,8-dihydromonapterin 3'-triphosphate
- EC 5.1.99.8: 7,8-dihydroneopterin epimerase. 7,8-dihydroneopterin = 7,8-dihydromonapterin
